MNXR100519: H6 phosphoethanolaminyl transferase, endoplasmic reticulum

Reaction: Diglyceride (MNXM162267) + (phosphoethanolaminyl-dimannosyl),(phosphoethanolaminyl)-mannosyl-glucosaminyl-acylphosphatidylinositol (H7) (MNXM162878) = Phosphatidylethanolamine (MNXM162287) + (dimannosyl),(phosphoethanolaminyl)-mannosyl-glucosylaminyl-acylphosphatidylinositol (H6) (MNXM163058)
Not balanced or not checked.

The same reaction in each source database:
- BiGG H6ET3er_cho (H6 phosphoethanolaminyl transferase, endoplasmic reticulum): Diglyceride + (phosphoethanolaminyl-dimannosyl),(phosphoethanolaminyl)-mannosyl-glucosaminyl-acylphosphatidylinositol (H7) = (dimannosyl),(phosphoethanolaminyl)-mannosyl-glucosylaminyl-acylphosphatidylinositol (H6) + Phosphatidylethanolamine
